Organism: Arabidopsis thaliana

Ligands in cell-cell communication lists:
1. ANX1 (Receptor-like protein kinase ANXUR1): listed by PlantPhoneDB; from orthologs
2. AT1G23410: listed by PlantPhoneDB; from orthologs
3. AT1G24140: listed by PlantPhoneDB; from orthologs
4. AT1G59970: listed by PlantPhoneDB; from orthologs
5. AT2G21480: listed by PlantPhoneDB; from orthologs
6. AT2G23200: listed by PlantPhoneDB; from orthologs
7. AT2G36170: listed by PlantPhoneDB; from orthologs
8. AT2G39360: listed by PlantPhoneDB; from orthologs
9. AT4G39110: listed by PlantPhoneDB; from orthologs
10. AT5G24010: listed by PlantPhoneDB; from orthologs
11. AT5G38990: listed by PlantPhoneDB; from orthologs
12. AT5G39000: listed by PlantPhoneDB; from orthologs
13. AT5G39020: listed by PlantPhoneDB; from orthologs
14. AT5G39030: listed by PlantPhoneDB; from orthologs
15. AT5G61350: listed by PlantPhoneDB; from orthologs
16. ATMPK13: listed by PlantPhoneDB; from orthologs
17. FER (Receptor-like protein kinase FERONIA): listed by PlantPhoneDB; from orthologs
18. HERK1 (Receptor-like protein kinase HERK 1): listed by PlantPhoneDB; from orthologs
19. HERK2: listed by PlantPhoneDB; from orthologs
20. HSP81-2: listed by PlantPhoneDB; from orthologs
21. HSP81-3: listed by PlantPhoneDB; from orthologs
22. HSP90.1: listed by PlantPhoneDB; from orthologs
23. Hsp81.4: listed by PlantPhoneDB; from orthologs
24. MMP: listed by PlantPhoneDB; from orthologs
25. MPK1 (Mitogen-activated protein kinase 1): listed by PlantPhoneDB; from orthologs
26. MPK10 (Mitogen-activated protein kinase 10): listed by PlantPhoneDB; from orthologs
27. MPK11 (Mitogen-activated protein kinase 11): listed by PlantPhoneDB; from orthologs
28. MPK12 (Mitogen-activated protein kinase 12): listed by PlantPhoneDB; from orthologs
29. MPK14 (Mitogen-activated protein kinase 14): listed by PlantPhoneDB; from orthologs
30. MPK2 (Mitogen-activated protein kinase 2): listed by PlantPhoneDB; from orthologs
31. MPK3 (Mitogen-activated protein kinase 3): listed by PlantPhoneDB; from orthologs
32. MPK4 (Mitogen-activated protein kinase 4): listed by PlantPhoneDB; from orthologs
33. MPK5 (Mitogen-activated protein kinase 5): listed by PlantPhoneDB; from orthologs
34. MPK6 (Mitogen-activated protein kinase 6): listed by PlantPhoneDB; from orthologs
35. MPK7 (Mitogen-activated protein kinase 7): listed by PlantPhoneDB; from orthologs
36. RALF1 (Protein RALF-like 1): listed by PlantPhoneDB; from STRING
37. RALFL34 (Protein RALF-like 34): listed by PlantPhoneDB; from literature
38. THE1 (Receptor-like protein kinase THESEUS 1): listed by PlantPhoneDB; from orthologs
39. UBQ1: listed by PlantPhoneDB; from orthologs
40. UBQ10 (Polyubiquitin 10): listed by PlantPhoneDB; from orthologs
41. UBQ11 (Polyubiquitin 11): listed by PlantPhoneDB; from orthologs
42. UBQ14 (Polyubiquitin 14): listed by PlantPhoneDB; from orthologs
43. UBQ3 (Polyubiquitin 3): listed by PlantPhoneDB; from orthologs
44. UBQ5: listed by PlantPhoneDB; from orthologs
45. UBQ6: listed by PlantPhoneDB; from orthologs
46. UBQ9 (Polyubiquitin 9): listed by PlantPhoneDB; from orthologs

Receptor: ANX2
Protein name: Receptor-like protein kinase ANXUR2